Pathway figure: Biosynthetic pathways leading from 2 to 1 depicting the experimentally proven sequence and enzymes in I
Paper: PMC12603985
